Reaction: 1,2-Diacyl-sn-glycerol (dioctadec-9-12-15-trienoyl, n-C18 3) + phosphate = 1,2-dioctadec-9-12-15-trienoyl-sn-glycerol 3-phosphate + H2O
Not balanced or not checked.
Compounds:
- 1,2-Diacyl-sn-glycerol (dioctadec-9-12-15-trienoyl, n-C18 3) (MNXM147346; biggM:12dgr183_9_12_15)
- phosphate (MNXM9; chebi:43474), HO4P, charge -2, SMILES [H]OP(=O)([O-])[O-]
- 1,2-dioctadec-9-12-15-trienoyl-sn-glycerol 3-phosphate (MNXM147353; biggM:pa183_9_12_15)
- H2O (WATER; mnx:WATER), H2O, charge 0, SMILES [H]O[H]

The same reaction in each source database:
- BiGG: Phosphate + 1,2-Diacyl-sn-glycerol (dioctadec-9-12-15-trienoyl, n-C18 3) = H2O H2O + 1,2-dioctadec-9-12-15-trienoyl-sn-glycerol 3-phosphate

Names: Phosphatidate phosphatase (n-C18 3)

Source identifiers: BiGG PAPA183_9_12_15
MetaNetX MNXR102367
